Relations of Homo sapiens NRIP3 in Comparative Toxicogenomics Database, through Pathway Commons
This database curates links between chemicals and genes. Its gene-to-gene pairs are inferred by rule, often only because both genes are linked to the same chemical, so the cited papers may not show a direct effect.

NRIP3 has its expression controlled by NOG [PMID 27188386]; TGFB1 [PMID 30165855].
NRIP3 is affected by 17beta-estradiol [PMID 22574217, 30165855]; 2-palmitoylglycerol [PMID 37199045]; 4-\{[(5,5,8,8-tetramethyl-5,6,7,8-tetrahydronaphthalen-2-yl)carbonyl]amino\}benzoic acid [PMID 16982809]; Arsenic [PMID 18414638]; Arsenic Trioxide [PMID 20458559]; CGP 52608 [PMID 28238834]; Lactic Acid [PMID 30851411]; T-2 toxin [PMID 31863870]; aristolochic acid A [PMID 33212167]; atrazine [PMID 22378314]; benzene [PMID 19162166]; benzo[a]pyrene [PMID 27901495]; bis(2-ethylhexyl) phthalate [PMID 31163220]; bisphenol A [PMID 29275510, 30816183, 32156529, 32528016, 34947998]; butanal [PMID 26079696]; cisplatin [PMID 27594783]; cobalt dichloride [PMID 19320972, 19376846]; copper(II) sulfate [PMID 19549813]; cytarabine [PMID 21198554]; dinophysistoxin 1 [PMID 28939011]; dorsomorphin [PMID 27188386]; entinostat [PMID 26272509, 27188386]; folic acid [PMID 21867686]; genistein [PMID 20884965]; lead(0) [PMID 28903495].
NRIP3 is affected by mercury dibromide [PMID 26272509, 27188386]; methylmercury chloride [PMID 28001369]; p-chloromercuribenzoic acid [PMID 26272509, 27188386]; panobinostat [PMID 26272509, 27188386]; pentanal [PMID 26079696]; phenylmercury acetate [PMID 26272509, 27188386]; potassium chromate [PMID 22714537]; silicon dioxide [PMID 25351596, 25895662]; temozolomide [PMID 31758290]; trichostatin A [PMID 24935251, 26272509, 27188386]; urethane [PMID 28818685]; valproic acid [PMID 19101580, 21427059, 23179753, 24383497, 24935251, 25979313 and 3 more]; zoledronic acid [PMID 24714768].
NRIP3 is in a complex with RORA.